Metazoan MOB proteins present extensive regulation between isotypes
MOB: Pivotal Conserved Proteins in Cytokinesis, Cell Architecture and Tissue Homeostasis. Inês L. S. Delgado, et al. Biology (Basel). 2020 Dec;9(12):413. PMC7761452, F2

Metazoan MOB proteins present extensive regulation between isotypes. The canonical Hippo pathway is activated by upstream signals resulting in MST1/2 phosphorylation (which may be mediated by SAV1) and MOB1-LATS1/2 activation, causing YAP/TAZ phosphorylation and cytoplasm retention. The lack of YAP/TAZ transcriptional signaling results in a tumor suppressing effect. However, MOB proteins present several activities beyond canonical Hippo signaling. These include non-canonical Hippo signaling through different interactions with GCKII STE20 or NDR kinases, direct MOB stimulation by upstream signals and direct stimulation by MOBs of non-Hippo proteins. This intricate network results in direct and indirect MOB to MOB regulation. PLK1 regulates mitotic spindle orientation through NDR1 phosphorylation which results in NDR1 binding shifting from MOB1 to MOB2, favoring canonical Hippo activation []. NDR1/2 also regulate P21 and RABIN8 [,]. MOB3 is a MOB1 antagonist by inhibiting MST1 []. MOB4/Phocein-MST4, part of the STRIPAK complex, also antagonizes MOB1, by disrupting MOB1-MST1/1 binding []. MOB1 interacts in a HsMOB1-PPP6R1/2/3-ANKRD28 complex which appears to inhibit MOB1 mediated Hippo activation and in a DOCK6/7/8-CRLF3-LRCH3/4 complex, in a phosphorylation dependent manner [,]. Both PP6 phosphatase and DOCK6-8 promote actin cytoskeleton polarization signaling via RAC1. The FERMT2-PRAJA2 complex inhibits Hippo signaling by promoting MOB1 ubiquitin-proteasome degradation []. MOB1 is stimulated by GSK3β, a signaling hub involved in Wnt, mTOR, and Notch signaling []. MOB2 interacts with RAD50 stimulating the DNA damage response []. MOB2-SAV1 interaction was detected in G. gallus []. Notably, PP6, DOCK6, FERMT2 and GSK3 are proteins involved in cell-cell junctions. Colored boxes represent Hippo pathway members while other proteins are represented by non-colored boxes. Protein complexes are identified by an interrupted box with dashes and dots lines. Arrows represent activation while dashes represent inhibition. Lack of arrow or dash indicates an uncertain effect. Full lines represent well-established interactions. Interrupted lines represent less documented interactions.

Text mining of the figure suggests these Homo sapiens genes: CRLF3, LRCH3, DOCK6, DOCK7, DOCK8, SAV1, MST1, FERMT2, LATS1, LATS2, PLK1
